Curated chemical-gene interactions, Comparative Toxicogenomics Database (part 8 of 15)
Organism: Homo sapiens

- the compound inhibits the reaction [G3BP1 protein binds to WDR75 mRNA] (PMID 32406909)
- the compound inhibits the reaction [G3BP1 protein binds to WNK1 mRNA] (PMID 32406909)
- the compound inhibits the reaction [G3BP1 protein binds to WRN mRNA] (PMID 32406909)
- the compound inhibits the reaction [G3BP1 protein binds to WWC3 mRNA] (PMID 32406909)
- the compound inhibits the reaction [G3BP1 protein binds to XPO4 mRNA] (PMID 32406909)
- the compound inhibits the reaction [G3BP1 protein binds to XPOT mRNA] (PMID 32406909)
- the compound inhibits the reaction [G3BP1 protein binds to XPR1 mRNA] (PMID 32406909)
- the compound inhibits the reaction [G3BP1 protein binds to XRCC6 protein] (PMID 32406909)
- the compound inhibits the reaction [G3BP1 protein binds to XRN1 mRNA] (PMID 32406909)
- the compound inhibits the reaction [G3BP1 protein binds to YAP1 mRNA] (PMID 32406909)
- the compound inhibits the reaction [G3BP1 protein binds to YEATS2 mRNA] (PMID 32406909)
- the compound inhibits the reaction [G3BP1 protein binds to YLPM1 mRNA] (PMID 32406909)
- the compound inhibits the reaction [G3BP1 protein binds to YPEL2 mRNA] (PMID 32406909)
- the compound inhibits the reaction [G3BP1 protein binds to YTHDC1 mRNA] (PMID 32406909)
- the compound inhibits the reaction [G3BP1 protein binds to ZBTB38 mRNA] (PMID 32406909)
- the compound inhibits the reaction [G3BP1 protein binds to ZC3H11A mRNA] (PMID 32406909)
- the compound inhibits the reaction [G3BP1 protein binds to ZC3H12C mRNA] (PMID 32406909)
- the compound inhibits the reaction [G3BP1 protein binds to ZC3H7A mRNA] (PMID 32406909)
- the compound inhibits the reaction [G3BP1 protein binds to ZCCHC14 mRNA] (PMID 32406909)
- the compound inhibits the reaction [G3BP1 protein binds to ZCCHC24 mRNA] (PMID 32406909)
- the compound inhibits the reaction [G3BP1 protein binds to ZCCHC2 mRNA] (PMID 32406909)
- the compound inhibits the reaction [G3BP1 protein binds to ZDHHC17 mRNA] (PMID 32406909)
- the compound inhibits the reaction [G3BP1 protein binds to ZEB1 mRNA] (PMID 32406909)
- the compound inhibits the reaction [G3BP1 protein binds to ZEB2 mRNA] (PMID 32406909)
- the compound inhibits the reaction [G3BP1 protein binds to ZFAT mRNA] (PMID 32406909)
- the compound inhibits the reaction [G3BP1 protein binds to ZFP1 mRNA] (PMID 32406909)
- the compound inhibits the reaction [G3BP1 protein binds to ZFP82 mRNA] (PMID 32406909)
- the compound inhibits the reaction [G3BP1 protein binds to ZFR mRNA] (PMID 32406909)
- the compound inhibits the reaction [G3BP1 protein binds to ZFX mRNA] (PMID 32406909)
- the compound inhibits the reaction [G3BP1 protein binds to ZFYVE16 mRNA] (PMID 32406909)
- the compound inhibits the reaction [G3BP1 protein binds to ZFYVE26 mRNA] (PMID 32406909)
- the compound inhibits the reaction [G3BP1 protein binds to ZFYVE9 mRNA] (PMID 32406909)
- the compound inhibits the reaction [G3BP1 protein binds to ZKSCAN1 mRNA] (PMID 32406909)
- the compound inhibits the reaction [G3BP1 protein binds to ZMIZ1 mRNA] (PMID 32406909)
- the compound inhibits the reaction [G3BP1 protein binds to ZMYM1 mRNA] (PMID 32406909)
- the compound inhibits the reaction [G3BP1 protein binds to ZMYM2 mRNA] (PMID 32406909)
- the compound inhibits the reaction [G3BP1 protein binds to ZMYM4 mRNA] (PMID 32406909)
- the compound inhibits the reaction [G3BP1 protein binds to ZMYND8 mRNA] (PMID 32406909)
- the compound inhibits the reaction [G3BP1 protein binds to ZNF106 mRNA] (PMID 32406909)
- the compound inhibits the reaction [G3BP1 protein binds to ZNF133 mRNA] (PMID 32406909)
- the compound inhibits the reaction [G3BP1 protein binds to ZNF136 mRNA] (PMID 32406909)
- the compound inhibits the reaction [G3BP1 protein binds to ZNF142 mRNA] (PMID 32406909)
- the compound inhibits the reaction [G3BP1 protein binds to ZNF14 mRNA] (PMID 32406909)
- the compound inhibits the reaction [G3BP1 protein binds to ZNF160 mRNA] (PMID 32406909)
- the compound inhibits the reaction [G3BP1 protein binds to ZNF217 mRNA] (PMID 32406909)
- the compound inhibits the reaction [G3BP1 protein binds to ZNF284 mRNA] (PMID 32406909)
- the compound inhibits the reaction [G3BP1 protein binds to ZNF317 mRNA] (PMID 32406909)
- the compound inhibits the reaction [G3BP1 protein binds to ZNF318 mRNA] (PMID 32406909)
- the compound inhibits the reaction [G3BP1 protein binds to ZNF331 mRNA] (PMID 32406909)
- the compound inhibits the reaction [G3BP1 protein binds to ZNF37A mRNA] (PMID 32406909)
- the compound inhibits the reaction [G3BP1 protein binds to ZNF37BP mRNA] (PMID 32406909)
- the compound inhibits the reaction [G3BP1 protein binds to ZNF407 mRNA] (PMID 32406909)
- the compound inhibits the reaction [G3BP1 protein binds to ZNF426 mRNA] (PMID 32406909)
- the compound inhibits the reaction [G3BP1 protein binds to ZNF430 mRNA] (PMID 32406909)
- the compound inhibits the reaction [G3BP1 protein binds to ZNF432 mRNA] (PMID 32406909)
- the compound inhibits the reaction [G3BP1 protein binds to ZNF443 mRNA] (PMID 32406909)
- the compound inhibits the reaction [G3BP1 protein binds to ZNF45 mRNA] (PMID 32406909)
- the compound inhibits the reaction [G3BP1 protein binds to ZNF462 mRNA] (PMID 32406909)
- the compound inhibits the reaction [G3BP1 protein binds to ZNF468 mRNA] (PMID 32406909)
- the compound inhibits the reaction [G3BP1 protein binds to ZNF507 mRNA] (PMID 32406909)
- the compound inhibits the reaction [G3BP1 protein binds to ZNF525 mRNA] (PMID 32406909)
- the compound inhibits the reaction [G3BP1 protein binds to ZNF543 mRNA] (PMID 32406909)
- the compound inhibits the reaction [G3BP1 protein binds to ZNF558 mRNA] (PMID 32406909)
- the compound inhibits the reaction [G3BP1 protein binds to ZNF567 mRNA] (PMID 32406909)
- the compound inhibits the reaction [G3BP1 protein binds to ZNF598 mRNA] (PMID 32406909)
- the compound inhibits the reaction [G3BP1 protein binds to ZNF605 mRNA] (PMID 32406909)
- the compound inhibits the reaction [G3BP1 protein binds to ZNF611 mRNA] (PMID 32406909)
- the compound inhibits the reaction [G3BP1 protein binds to ZNF614 mRNA] (PMID 32406909)
- the compound inhibits the reaction [G3BP1 protein binds to ZNF615 mRNA] (PMID 32406909)
- the compound inhibits the reaction [G3BP1 protein binds to ZNF616 mRNA] (PMID 32406909)
- the compound inhibits the reaction [G3BP1 protein binds to ZNF638 mRNA] (PMID 32406909)
- the compound inhibits the reaction [G3BP1 protein binds to ZNF699 mRNA] (PMID 32406909)
- the compound inhibits the reaction [G3BP1 protein binds to ZNF704 mRNA] (PMID 32406909)
- the compound inhibits the reaction [G3BP1 protein binds to ZNF711 mRNA] (PMID 32406909)
- the compound inhibits the reaction [G3BP1 protein binds to ZNF721 mRNA] (PMID 32406909)
- the compound inhibits the reaction [G3BP1 protein binds to ZNF799 mRNA] (PMID 32406909)
- the compound inhibits the reaction [G3BP1 protein binds to ZNF800 mRNA] (PMID 32406909)
- the compound inhibits the reaction [G3BP1 protein binds to ZNF845 mRNA] (PMID 32406909)
- the compound inhibits the reaction [G3BP1 protein binds to ZNFX1 mRNA] (PMID 32406909)
- the compound inhibits the reaction [G3BP1 protein binds to ZRANB1 mRNA] (PMID 32406909)
- the compound inhibits the reaction [G3BP1 protein binds to ZSWIM6 mRNA] (PMID 32406909)
- the compound inhibits the reaction [G3BP1 protein binds to ZXDC mRNA] (PMID 32406909)
- the compound inhibits the reaction [G3BP1 protein binds to ZYG11B mRNA] (PMID 32406909)
- the compound inhibits the reaction [G3BP1 protein binds to ZYX protein] (PMID 32406909)
- the compound inhibits the reaction [G3BP1 protein binds to ZZEF1 mRNA] (PMID 32406909)
- the compound inhibits the reaction [G3BP1 protein binds to ZZZ3 mRNA] (PMID 32406909)
- the compound promotes the reaction [G3BP1 protein binds to G3BP2 protein] (PMID 32406909)
- the compound promotes the reaction [G3BP1 protein binds to G6PC3 mRNA] (PMID 32406909)
- the compound promotes the reaction [G3BP1 protein binds to GABARAP mRNA] (PMID 32406909)
- the compound promotes the reaction [G3BP1 protein binds to GADD45GIP1 mRNA] (PMID 32406909)
- the compound promotes the reaction [G3BP1 protein binds to GALC mRNA] (PMID 32406909)
- the compound promotes the reaction [G3BP1 protein binds to GALK2 mRNA] (PMID 32406909)
- the compound promotes the reaction [G3BP1 protein binds to GAR1 protein] (PMID 32406909)
- the compound promotes the reaction [G3BP1 protein binds to GAS5 mRNA] (PMID 32406909)
- the compound promotes the reaction [G3BP1 protein binds to GCA mRNA] (PMID 32406909)
- the compound promotes the reaction [G3BP1 protein binds to GDF15 mRNA] (PMID 32406909)
- the compound promotes the reaction [G3BP1 protein binds to GDI2 mRNA] (PMID 32406909)
- the compound promotes the reaction [G3BP1 protein binds to GEMIN2 mRNA] (PMID 32406909)
- the compound promotes the reaction [G3BP1 protein binds to GEMIN6 mRNA] (PMID 32406909)
- the compound promotes the reaction [G3BP1 protein binds to GEM mRNA] (PMID 32406909)
- the compound promotes the reaction [G3BP1 protein binds to GGCT mRNA] (PMID 32406909)
- the compound promotes the reaction [G3BP1 protein binds to GGH mRNA] (PMID 32406909)
- the compound promotes the reaction [G3BP1 protein binds to GHITM mRNA] (PMID 32406909)
- the compound promotes the reaction [G3BP1 protein binds to GIHCG mRNA] (PMID 32406909)
- the compound promotes the reaction [G3BP1 protein binds to GINS2 mRNA] (PMID 32406909)
- the compound promotes the reaction [G3BP1 protein binds to GINS3 mRNA] (PMID 32406909)
- the compound promotes the reaction [G3BP1 protein binds to GK mRNA] (PMID 32406909)
- the compound promotes the reaction [G3BP1 protein binds to GLIPR2 mRNA] (PMID 32406909)
- the compound promotes the reaction [G3BP1 protein binds to GLO1 mRNA] (PMID 32406909)
- the compound promotes the reaction [G3BP1 protein binds to GLO1 protein] (PMID 32406909)
- the compound promotes the reaction [G3BP1 protein binds to GLRX3 mRNA] (PMID 32406909)
- the compound promotes the reaction [G3BP1 protein binds to GLRX5 mRNA] (PMID 32406909)
- the compound promotes the reaction [G3BP1 protein binds to GMPPA mRNA] (PMID 32406909)
- the compound promotes the reaction [G3BP1 protein binds to GNAI3 mRNA] (PMID 32406909)
- the compound promotes the reaction [G3BP1 protein binds to GNB2 protein] (PMID 32406909)
- the compound promotes the reaction [G3BP1 protein binds to GNG10 mRNA] (PMID 32406909)
- the compound promotes the reaction [G3BP1 protein binds to GNG11 mRNA] (PMID 32406909)
- the compound promotes the reaction [G3BP1 protein binds to GNPDA1 mRNA] (PMID 32406909)
- the compound promotes the reaction [G3BP1 protein binds to GNPNAT1 mRNA] (PMID 32406909)
- the compound promotes the reaction [G3BP1 protein binds to GOLGA7 mRNA] (PMID 32406909)
- the compound promotes the reaction [G3BP1 protein binds to GOLT1B mRNA] (PMID 32406909)
- the compound promotes the reaction [G3BP1 protein binds to GORASP2 mRNA] (PMID 32406909)
- the compound promotes the reaction [G3BP1 protein binds to GOT1 mRNA] (PMID 32406909)
- the compound promotes the reaction [G3BP1 protein binds to GOT2 mRNA] (PMID 32406909)
- the compound promotes the reaction [G3BP1 protein binds to GOT2 protein] (PMID 32406909)
- the compound promotes the reaction [G3BP1 protein binds to GPATCH11 mRNA] (PMID 32406909)
- the compound promotes the reaction [G3BP1 protein binds to GPHN mRNA] (PMID 32406909)
- the compound promotes the reaction [G3BP1 protein binds to GPS1 protein] (PMID 32406909)
- the compound promotes the reaction [G3BP1 protein binds to GPX1 mRNA] (PMID 32406909)
- the compound promotes the reaction [G3BP1 protein binds to GPX8 mRNA] (PMID 32406909)
- the compound promotes the reaction [G3BP1 protein binds to GREM1 mRNA] (PMID 32406909)
- the compound promotes the reaction [G3BP1 protein binds to GSKIP mRNA] (PMID 32406909)
- the compound promotes the reaction [G3BP1 protein binds to GSTM3 mRNA] (PMID 32406909)
- the compound promotes the reaction [G3BP1 protein binds to GSTO1 mRNA] (PMID 32406909)
- the compound promotes the reaction [G3BP1 protein binds to GSTP1 mRNA] (PMID 32406909)
- the compound promotes the reaction [G3BP1 protein binds to GSTP1 protein] (PMID 32406909)
- the compound promotes the reaction [G3BP1 protein binds to GSTT1 mRNA] (PMID 32406909)
- the compound promotes the reaction [G3BP1 protein binds to GSTZ1 mRNA] (PMID 32406909)
- the compound promotes the reaction [G3BP1 protein binds to GTF2A2 mRNA] (PMID 32406909)
- the compound promotes the reaction [G3BP1 protein binds to GTF2B mRNA] (PMID 32406909)
- the compound promotes the reaction [G3BP1 protein binds to GTF2F2 mRNA] (PMID 32406909)
- the compound promotes the reaction [G3BP1 protein binds to GTF2H5 mRNA] (PMID 32406909)
- the compound promotes the reaction [G3BP1 protein binds to GUK1 mRNA] (PMID 32406909)
- the compound promotes the reaction [G3BP1 protein binds to GYG1 mRNA] (PMID 32406909)
- the compound promotes the reaction [G3BP1 protein binds to H1-3 protein] (PMID 32406909)
- the compound promotes the reaction [G3BP1 protein binds to H2AC20 mRNA] (PMID 32406909)
- the compound promotes the reaction [G3BP1 protein binds to H2ACP1 protein] (PMID 32406909)
- the compound promotes the reaction [G3BP1 protein binds to H2AX mRNA] (PMID 32406909)
- the compound promotes the reaction [G3BP1 protein binds to H2AZ1 mRNA] (PMID 32406909)
- the compound promotes the reaction [G3BP1 protein binds to H2AZ1 protein] (PMID 32406909)
- the compound promotes the reaction [G3BP1 protein binds to H3-3A protein] (PMID 32406909)
- the compound promotes the reaction [G3BP1 protein binds to H4C9 protein] (PMID 32406909)
- the compound promotes the reaction [G3BP1 protein binds to HAT1 mRNA] (PMID 32406909)
- the compound promotes the reaction [G3BP1 protein binds to HAUS7 mRNA] (PMID 32406909)
- the compound promotes the reaction [G3BP1 protein binds to HAX1 mRNA] (PMID 32406909)
- the compound promotes the reaction [G3BP1 protein binds to HBP1 mRNA] (PMID 32406909)
- the compound promotes the reaction [G3BP1 protein binds to HDAC8 mRNA] (PMID 32406909)
- the compound promotes the reaction [G3BP1 protein binds to HDDC2 mRNA] (PMID 32406909)
- the compound promotes the reaction [G3BP1 protein binds to HEBP1 mRNA] (PMID 32406909)
- the compound promotes the reaction [G3BP1 protein binds to HES1 mRNA] (PMID 32406909)
- the compound promotes the reaction [G3BP1 protein binds to HIGD2A mRNA] (PMID 32406909)
- the compound promotes the reaction [G3BP1 protein binds to HIKESHI mRNA] (PMID 32406909)
- the compound promotes the reaction [G3BP1 protein binds to HINT1 mRNA] (PMID 32406909)
- the compound promotes the reaction [G3BP1 protein binds to HK1 protein] (PMID 32406909)
- the compound promotes the reaction [G3BP1 protein binds to HMGB1 mRNA] (PMID 32406909)
- the compound promotes the reaction [G3BP1 protein binds to HMGB2 mRNA] (PMID 32406909)
- the compound promotes the reaction [G3BP1 protein binds to HMGB3 mRNA] (PMID 32406909)
- the compound promotes the reaction [G3BP1 protein binds to HMGN2 mRNA] (PMID 32406909)
- the compound promotes the reaction [G3BP1 protein binds to HMGN3 mRNA] (PMID 32406909)
- the compound promotes the reaction [G3BP1 protein binds to HMOX1 mRNA] (PMID 32406909)
- the compound promotes the reaction [G3BP1 protein binds to HNRNPC mRNA] (PMID 32406909)
- the compound promotes the reaction [G3BP1 protein binds to HNRNPDL protein] (PMID 32406909)
- the compound promotes the reaction [G3BP1 protein binds to HSBP1 mRNA] (PMID 32406909)
- the compound promotes the reaction [G3BP1 protein binds to HSCB mRNA] (PMID 32406909)
- the compound promotes the reaction [G3BP1 protein binds to HSD17B11 mRNA] (PMID 32406909)
- the compound promotes the reaction [G3BP1 protein binds to HSD17B7P2 mRNA] (PMID 32406909)
- the compound promotes the reaction [G3BP1 protein binds to HSPA12A mRNA] (PMID 32406909)
- the compound promotes the reaction [G3BP1 protein binds to HSPA14 mRNA] (PMID 32406909)
- the compound promotes the reaction [G3BP1 protein binds to HSPA1A mRNA] (PMID 32406909)
- the compound promotes the reaction [G3BP1 protein binds to HSPA1A protein] (PMID 32406909)
- the compound promotes the reaction [G3BP1 protein binds to HSPA1B mRNA] (PMID 32406909)
- the compound promotes the reaction [G3BP1 protein binds to HSPA6 mRNA] (PMID 32406909)
- the compound promotes the reaction [G3BP1 protein binds to HSPA8 mRNA] (PMID 32406909)
- the compound promotes the reaction [G3BP1 protein binds to HSPB1 mRNA] (PMID 32406909)
- the compound promotes the reaction [G3BP1 protein binds to HSPBAP1 mRNA] (PMID 32406909)
- the compound promotes the reaction [G3BP1 protein binds to HTATIP2 mRNA] (PMID 32406909)
- the compound promotes the reaction [G3BP1 protein binds to HUS1 mRNA] (PMID 32406909)
- the compound promotes the reaction [G3BP1 protein binds to HYLS1 mRNA] (PMID 32406909)
- the compound promotes the reaction [G3BP1 protein binds to IDH1 mRNA] (PMID 32406909)
- the compound promotes the reaction [G3BP1 protein binds to IER2 mRNA] (PMID 32406909)
- the compound promotes the reaction [G3BP1 protein binds to IER3IP1 mRNA] (PMID 32406909)
- the compound promotes the reaction [G3BP1 protein binds to IFI44 mRNA] (PMID 32406909)
- the compound promotes the reaction [G3BP1 protein binds to IFIT1 mRNA] (PMID 32406909)
- the compound promotes the reaction [G3BP1 protein binds to IFIT2 protein] (PMID 32406909)
- the compound promotes the reaction [G3BP1 protein binds to IFIT3 protein] (PMID 32406909)
- the compound promotes the reaction [G3BP1 protein binds to IFNB1 mRNA] (PMID 32406909)
- the compound promotes the reaction [G3BP1 protein binds to IFT22 mRNA] (PMID 32406909)
- the compound promotes the reaction [G3BP1 protein binds to IFT43 mRNA] (PMID 32406909)
- the compound promotes the reaction [G3BP1 protein binds to IFTAP mRNA] (PMID 32406909)
- the compound promotes the reaction [G3BP1 protein binds to IGBP1 mRNA] (PMID 32406909)
- the compound promotes the reaction [G3BP1 protein binds to IL18 mRNA] (PMID 32406909)
- the compound promotes the reaction [G3BP1 protein binds to IL24 mRNA] (PMID 32406909)
- the compound promotes the reaction [G3BP1 protein binds to ILF2 mRNA] (PMID 32406909)
- the compound promotes the reaction [G3BP1 protein binds to IMMP2L mRNA] (PMID 32406909)
- the compound promotes the reaction [G3BP1 protein binds to IMPA1 mRNA] (PMID 32406909)
- the compound promotes the reaction [G3BP1 protein binds to IMPACT mRNA] (PMID 32406909)
- the compound promotes the reaction [G3BP1 protein binds to ING1 mRNA] (PMID 32406909)
- the compound promotes the reaction [G3BP1 protein binds to ING4 mRNA] (PMID 32406909)
- the compound promotes the reaction [G3BP1 protein binds to INIP mRNA] (PMID 32406909)
- the compound promotes the reaction [G3BP1 protein binds to INO80C mRNA] (PMID 32406909)
- the compound promotes the reaction [G3BP1 protein binds to INPP1 mRNA] (PMID 32406909)
- the compound promotes the reaction [G3BP1 protein binds to IQGAP1 protein] (PMID 32406909)
- the compound promotes the reaction [G3BP1 protein binds to ISCA2 mRNA] (PMID 32406909)
- the compound promotes the reaction [G3BP1 protein binds to ISG20 mRNA] (PMID 32406909)
- the compound promotes the reaction [G3BP1 protein binds to ISOC2 mRNA] (PMID 32406909)
- the compound promotes the reaction [G3BP1 protein binds to ITGAE mRNA] (PMID 32406909)
- the compound promotes the reaction [G3BP1 protein binds to ITGB1BP1 mRNA] (PMID 32406909)
- the compound promotes the reaction [G3BP1 protein binds to JDP2 mRNA] (PMID 32406909)
- the compound promotes the reaction [G3BP1 protein binds to JKAMP mRNA] (PMID 32406909)
- the compound promotes the reaction [G3BP1 protein binds to JPX mRNA] (PMID 32406909)
- the compound promotes the reaction [G3BP1 protein binds to JUND mRNA] (PMID 32406909)
- the compound promotes the reaction [G3BP1 protein binds to KATNA1 mRNA] (PMID 32406909)
- the compound promotes the reaction [G3BP1 protein binds to KATNBL1 mRNA] (PMID 32406909)
- the compound promotes the reaction [G3BP1 protein binds to KCMF1 mRNA] (PMID 32406909)
- the compound promotes the reaction [G3BP1 protein binds to KCNQ2 mRNA] (PMID 32406909)
- the compound promotes the reaction [G3BP1 protein binds to KCTD6 mRNA] (PMID 32406909)
- the compound promotes the reaction [G3BP1 protein binds to KCTD8 mRNA] (PMID 32406909)
- the compound promotes the reaction [G3BP1 protein binds to KDELR1 mRNA] (PMID 32406909)
- the compound promotes the reaction [G3BP1 protein binds to KIAA1217 protein] (PMID 32406909)
- the compound promotes the reaction [G3BP1 protein binds to KIFC1 mRNA] (PMID 32406909)
- the compound promotes the reaction [G3BP1 protein binds to KIZ mRNA] (PMID 32406909)
- the compound promotes the reaction [G3BP1 protein binds to KMT2E-AS1 mRNA] (PMID 32406909)
- the compound promotes the reaction [G3BP1 protein binds to KNSTRN mRNA] (PMID 32406909)
- the compound promotes the reaction [G3BP1 protein binds to KRCC1 mRNA] (PMID 32406909)
- the compound promotes the reaction [G3BP1 protein binds to KRT10 mRNA] (PMID 32406909)
- the compound promotes the reaction [G3BP1 protein binds to KRT17 mRNA] (PMID 32406909)
- the compound promotes the reaction [G3BP1 protein binds to KRT34 mRNA] (PMID 32406909)
- the compound promotes the reaction [G3BP1 protein binds to KRT75 mRNA] (PMID 32406909)
- the compound promotes the reaction [G3BP1 protein binds to KTN1-AS1 mRNA] (PMID 32406909)
- the compound promotes the reaction [G3BP1 protein binds to LACTB2 mRNA] (PMID 32406909)
- the compound promotes the reaction [G3BP1 protein binds to LAMTOR2 mRNA] (PMID 32406909)
- the compound promotes the reaction [G3BP1 protein binds to LAMTOR4 mRNA] (PMID 32406909)
- the compound promotes the reaction [G3BP1 protein binds to LAP3 protein] (PMID 32406909)
- the compound promotes the reaction [G3BP1 protein binds to LDHA mRNA] (PMID 32406909)
- the compound promotes the reaction [G3BP1 protein binds to LDHB mRNA] (PMID 32406909)
- the compound promotes the reaction [G3BP1 protein binds to LGALS1 protein] (PMID 32406909)
- the compound promotes the reaction [G3BP1 protein binds to LGALS3 mRNA] (PMID 32406909)
- the compound promotes the reaction [G3BP1 protein binds to LIMA1 protein] (PMID 32406909)
- the compound promotes the reaction [G3BP1 protein binds to LIN52 mRNA] (PMID 32406909)
- the compound promotes the reaction [G3BP1 protein binds to LINC00163 mRNA] (PMID 32406909)
- the compound promotes the reaction [G3BP1 protein binds to LINC00499 mRNA] (PMID 32406909)
- the compound promotes the reaction [G3BP1 protein binds to LINC00523 mRNA] (PMID 32406909)
- the compound promotes the reaction [G3BP1 protein binds to LINC00965 mRNA] (PMID 32406909)
- the compound promotes the reaction [G3BP1 protein binds to LINC01089 mRNA] (PMID 32406909)
- the compound promotes the reaction [G3BP1 protein binds to LINC01111 mRNA] (PMID 32406909)
- the compound promotes the reaction [G3BP1 protein binds to LINC01118 mRNA] (PMID 32406909)
- the compound promotes the reaction [G3BP1 protein binds to LINC01441 mRNA] (PMID 32406909)
- the compound promotes the reaction [G3BP1 protein binds to LINC01446 mRNA] (PMID 32406909)
- the compound promotes the reaction [G3BP1 protein binds to LINC02315 mRNA] (PMID 32406909)
- the compound promotes the reaction [G3BP1 protein binds to LLPH mRNA] (PMID 32406909)
- the compound promotes the reaction [G3BP1 protein binds to LMNB1 protein] (PMID 32406909)
- the compound promotes the reaction [G3BP1 protein binds to LONP1 protein] (PMID 32406909)
- the compound promotes the reaction [G3BP1 protein binds to LPCAT1 protein] (PMID 32406909)
- the compound promotes the reaction [G3BP1 protein binds to LPXN mRNA] (PMID 32406909)
- the compound promotes the reaction [G3BP1 protein binds to LRR1 mRNA] (PMID 32406909)
- the compound promotes the reaction [G3BP1 protein binds to LSM10 mRNA] (PMID 32406909)
- the compound promotes the reaction [G3BP1 protein binds to LSM1 mRNA] (PMID 32406909)
- the compound promotes the reaction [G3BP1 protein binds to LSM3 mRNA] (PMID 32406909)
- the compound promotes the reaction [G3BP1 protein binds to LSM4 mRNA] (PMID 32406909)
- the compound promotes the reaction [G3BP1 protein binds to LSM5 mRNA] (PMID 32406909)
- the compound promotes the reaction [G3BP1 protein binds to LSM6 mRNA] (PMID 32406909)
- the compound promotes the reaction [G3BP1 protein binds to LSM8 mRNA] (PMID 32406909)
- the compound promotes the reaction [G3BP1 protein binds to LTA4H mRNA] (PMID 32406909)
- the compound promotes the reaction [G3BP1 protein binds to LY96 mRNA] (PMID 32406909)
- the compound promotes the reaction [G3BP1 protein binds to LYSET mRNA] (PMID 32406909)
- the compound promotes the reaction [G3BP1 protein binds to MAD2L1BP mRNA] (PMID 32406909)
- the compound promotes the reaction [G3BP1 protein binds to MAD2L1 mRNA] (PMID 32406909)
- the compound promotes the reaction [G3BP1 protein binds to MAD2L2 mRNA] (PMID 32406909)
- the compound promotes the reaction [G3BP1 protein binds to MAGOHB mRNA] (PMID 32406909)
- the compound promotes the reaction [G3BP1 protein binds to MALSU1 mRNA] (PMID 32406909)
- the compound promotes the reaction [G3BP1 protein binds to MANF mRNA] (PMID 32406909)
- the compound promotes the reaction [G3BP1 protein binds to MAP1B protein] (PMID 32406909)
- the compound promotes the reaction [G3BP1 protein binds to MAP3K8 mRNA] (PMID 32406909)
- the compound promotes the reaction [G3BP1 protein binds to MAPK8 mRNA] (PMID 32406909)
- the compound promotes the reaction [G3BP1 protein binds to MARCHF5 mRNA] (PMID 32406909)
- the compound promotes the reaction [G3BP1 protein binds to MCM6 protein] (PMID 32406909)
- the compound promotes the reaction [G3BP1 protein binds to MCRIP2 mRNA] (PMID 32406909)
- the compound promotes the reaction [G3BP1 protein binds to MDH1 mRNA] (PMID 32406909)
- the compound promotes the reaction [G3BP1 protein binds to MDH2 mRNA] (PMID 32406909)
- the compound promotes the reaction [G3BP1 protein binds to MEAF6 mRNA] (PMID 32406909)
- the compound promotes the reaction [G3BP1 protein binds to MECR mRNA] (PMID 32406909)
- the compound promotes the reaction [G3BP1 protein binds to MED10 mRNA] (PMID 32406909)
- the compound promotes the reaction [G3BP1 protein binds to MED21 mRNA] (PMID 32406909)
- the compound promotes the reaction [G3BP1 protein binds to MEIS1 mRNA] (PMID 32406909)
- the compound promotes the reaction [G3BP1 protein binds to METTL14 mRNA] (PMID 32406909)
- the compound promotes the reaction [G3BP1 protein binds to METTL26 mRNA] (PMID 32406909)
- the compound promotes the reaction [G3BP1 protein binds to METTL27 mRNA] (PMID 32406909)
- the compound promotes the reaction [G3BP1 protein binds to METTL6 mRNA] (PMID 32406909)
- the compound promotes the reaction [G3BP1 protein binds to METTL8 mRNA] (PMID 32406909)
- the compound promotes the reaction [G3BP1 protein binds to METTL9 mRNA] (PMID 32406909)
- the compound promotes the reaction [G3BP1 protein binds to MGMT mRNA] (PMID 32406909)
- the compound promotes the reaction [G3BP1 protein binds to MGST1 mRNA] (PMID 32406909)
- the compound promotes the reaction [G3BP1 protein binds to MGST3 mRNA] (PMID 32406909)
- the compound promotes the reaction [G3BP1 protein binds to MICOS10 mRNA] (PMID 32406909)
- the compound promotes the reaction [G3BP1 protein binds to MICOS13 mRNA] (PMID 32406909)
- the compound promotes the reaction [G3BP1 protein binds to MICU1 mRNA] (PMID 32406909)
- the compound promotes the reaction [G3BP1 protein binds to MIEN1 mRNA] (PMID 32406909)
- the compound promotes the reaction [G3BP1 protein binds to MIF mRNA] (PMID 32406909)
- the compound promotes the reaction [G3BP1 protein binds to MIF protein] (PMID 32406909)
- the compound promotes the reaction [G3BP1 protein binds to MIR4435-2HG mRNA] (PMID 32406909)
- the compound promotes the reaction [G3BP1 protein binds to MIS18A mRNA] (PMID 32406909)
- the compound promotes the reaction [G3BP1 protein binds to MIX23 mRNA] (PMID 32406909)
- the compound promotes the reaction [G3BP1 protein binds to MKKS mRNA] (PMID 32406909)
- the compound promotes the reaction [G3BP1 protein binds to MMAB mRNA] (PMID 32406909)
- the compound promotes the reaction [G3BP1 protein binds to MMADHC mRNA] (PMID 32406909)
- the compound promotes the reaction [G3BP1 protein binds to MND1 mRNA] (PMID 32406909)
- the compound promotes the reaction [G3BP1 protein binds to MOB1A mRNA] (PMID 32406909)
- the compound promotes the reaction [G3BP1 protein binds to MOCS2 mRNA] (PMID 32406909)
- the compound promotes the reaction [G3BP1 protein binds to MORF4L1 mRNA] (PMID 32406909)
- the compound promotes the reaction [G3BP1 protein binds to MORN2 mRNA] (PMID 32406909)
- the compound promotes the reaction [G3BP1 protein binds to MOSPD1 mRNA] (PMID 32406909)
- the compound promotes the reaction [G3BP1 protein binds to MPI mRNA] (PMID 32406909)
- the compound promotes the reaction [G3BP1 protein binds to MPP1 mRNA] (PMID 32406909)
- the compound promotes the reaction [G3BP1 protein binds to MRM2 mRNA] (PMID 32406909)
- the compound promotes the reaction [G3BP1 protein binds to MRPL11 mRNA] (PMID 32406909)
- the compound promotes the reaction [G3BP1 protein binds to MRPL13 mRNA] (PMID 32406909)
- the compound promotes the reaction [G3BP1 protein binds to MRPL14 mRNA] (PMID 32406909)
- the compound promotes the reaction [G3BP1 protein binds to MRPL16 mRNA] (PMID 32406909)
- the compound promotes the reaction [G3BP1 protein binds to MRPL17 mRNA] (PMID 32406909)
- the compound promotes the reaction [G3BP1 protein binds to MRPL18 mRNA] (PMID 32406909)
- the compound promotes the reaction [G3BP1 protein binds to MRPL19 mRNA] (PMID 32406909)
- the compound promotes the reaction [G3BP1 protein binds to MRPL1 mRNA] (PMID 32406909)
- the compound promotes the reaction [G3BP1 protein binds to MRPL20 mRNA] (PMID 32406909)
- the compound promotes the reaction [G3BP1 protein binds to MRPL21 mRNA] (PMID 32406909)

Compound: arsenite (MeSH C015001)
